Lipoprotein biosynthesis (signal peptide cleavage) in Shewanella baltica (strain OS185)

Class: Protein modification

Member: Lipoprotein signal peptidase, gene lspA (Shew185_1122), UniProt A6WKD5, EC 3.4.23.36
  Release of signal peptides from bacterial membrane prolipoproteins. Hydrolyzes -Xaa-Yaa-Zaa-|-(S,diacylglyceryl)Cys-, in which Xaa is hydrophobic (preferably Leu), and Yaa (Ala or Ser) and Zaa (Gly or Ala) have small, neutral side chains.
  Location: Cell inner membrane; Multi-pass membrane protein
  Function: This protein specifically catalyzes the removal of signal peptides from prolipoproteins.
  Evidence for the pathway: by sequence model
